Reaction: dGTP (MNXM344) [side 1] + dGDP (MNXM436) [side 2] = dGTP (MNXM344) [side 2] + dGDP (MNXM436) [side 1]
Mass and charge balanced. Transport between compartments.
Compounds:
- dGTP (MNXM344; chebi:61429), C10H12N5O13P3, charge -4, SMILES NC1=NC2=C(N=CN2[C@H]2C[C@H](O)[C@@H](COP(=O)([O-])OP(=O)([O-])OP(=O)([O-])[O-])O2)C(=O)N1
- dGDP (MNXM436; chebi:58595), C10H12N5O10P2, charge -3, SMILES NC1=NC2=C(N=CN2[C@H]2C[C@H](O)[C@@H](COP(=O)([O-])OP(=O)([O-])[O-])O2)C(=O)N1

The same reaction in each source database:
- BiGG: DGTP C10H12N5O13P3 [cytosol] + H+ [mitochondrion] + DGDP C10H12N5O10P2 [mitochondrion] = DGDP C10H12N5O10P2 [cytosol] + DGTP C10H12N5O13P3 [mitochondrion]
- BiGG: DGDP C10H12N5O10P2 [cytosol] + DGTP C10H12N5O13P3 [mitochondrion] = DGTP C10H12N5O13P3 [cytosol] + DGDP C10H12N5O10P2 [mitochondrion]
- ModelSEED: dGTP [outside] + dGDP [inside] = dGTP [inside] + dGDP [outside]
- VMH: dGTP [cytosol] + dGDP [mitochondrion] => dGDP [cytosol] + dGTP [mitochondrion]

Names: Deoxynucleotide carrier (dgtp), mitochondrial; DGTP transport via dGDP antiport; Deoxynucleotide carrier (dgtp); R_DGTPtm

Source identifiers: BiGG DGTPtm, BiGG DNDPt62m, ModelSEED rxn34496, VMH DNDPt62m
MetaNetX MNXR97327
